Regulator: EPB41L4B (erythrocyte membrane protein band 4.1 like 4B)
Species: Homo sapiens
Database: CollecTRI2
Regulator class: other regulator or complex
Content: signed links from curated resources and from text mining of abstracts (ExTRI2); counts in brackets are statements of an increase or a decrease

Activated targets (1):
- WASL (WASP like actin nucleation promoting factor): GOA; PMID 23664528
